Organism: Streptococcus suis (strain 05ZYH33)

Sub-pathway: chorismate from D-erythrose 4-phosphate and phosphoenolpyruvate
Step 2 of 7: 3-dehydroquinate synthase, gene aroB (SSU05_1252), UniProt A4VVS9, EC 4.2.3.4
  7-phospho-2-dehydro-3-deoxy-D-arabino-heptonate = 3-dehydroquinate + phosphate [RHEA:21968]
  Cofactors: Co(2+), Zn(2+), NAD(+)
  Location: Cytoplasm
  Function: Catalyzes the conversion of 3-deoxy-D-arabino-heptulosonate 7-phosphate (DAHP) to dehydroquinate (DHQ).
  Evidence for the pathway: by sequence model
Step 3 of 7: 3-dehydroquinate dehydratase, gene aroD (SSU05_1263), UniProt A4VVU0, EC 4.2.1.10
  3-dehydroquinate = 3-dehydroshikimate + H2O [RHEA:21096]
  Evidence for the pathway: by sequence model
Step 4 of 7: Shikimate dehydrogenase (NADP(+)), gene aroE (SSU05_1251), UniProt A4VVS8, EC 1.1.1.25
  shikimate + NADP(+) = 3-dehydroshikimate + NADPH + H(+) [RHEA:17737]
  Evidence for the pathway: by sequence model
Step 5 of 7: Shikimate kinase, gene aroK (SSU05_0599), UniProt A4VTX6, EC 2.7.1.71
  shikimate + ATP = 3-phosphoshikimate + ADP + H(+) [RHEA:13121]
  Cofactors: Mg(2+)
  Location: Cytoplasm
  Function: Catalyzes the specific phosphorylation of the 3-hydroxyl group of shikimic acid using ATP as a cosubstrate.
  Evidence for the pathway: by sequence model
Step 7 of 7: Chorismate synthase, gene aroC (SSU05_1262), UniProt A4VVT9, EC 4.2.3.5
  5-O-(1-carboxyvinyl)-3-phosphoshikimate = chorismate + phosphate [RHEA:21020]
  Cofactors: FMNH2
  Evidence for the pathway: by sequence model

Pathway: chorismate biosynthesis (metabolic intermediate biosynthesis) in Streptococcus suis (strain 05ZYH33).
